Ortholog: peptidoglycan pentaglycine glycine transferase (the second and third glycine)
KEGG ortholog K11694
Symbol: femA
EC: 2.3.2.17

Reactions catalysed
- 2 Glycyl-tRNA(Gly) + Undecaprenyl-diphospho-N-acetylmuramoyl-(N-acetylglucosamine)-L-alanyl-D-isoglutaminyl-L-lysyl-(glycyl)-D-alanyl-D-alanine <=> 2 tRNA(Gly) + Undecaprenyl-diphospho-N-acetylmuramoyl-(N-acetylglucosamine)-L-alanyl-D-isoglutaminyl-L-lysyl-(glycyl)3-D-alanyl-D-alanine (R08777)

Pathways
- Peptidoglycan biosynthesis (map00550)
- Metabolic pathways (map01100)

Functional classification
- KEGG Orthology (KO) > Brite Hierarchies > Protein families: metabolism > Peptidoglycan biosynthesis and degradation proteins
- Enzymes > 2. Transferases > 2.3  Acyltransferases > 2.3.2  Aminoacyltransferases > 2.3.2.17  N-acetylmuramoyl-L-alanyl-D-glutamyl-L-lysyl-(N6-glycyl)-D-alanyl-D-alanine-diphosphoundecaprenyl-N-acetylglucosamine:glycine glycyltransferase
- Peptidoglycan biosynthesis and degradation proteins > Precursor biosynthesis > Amino acid ligase

Cross-references
- COG: COG2348

References
- Berger-Bachi B et al. FemA, a host-mediated factor essential for methicillin resistance in Staphylococcus aureus: molecular cloning and characterization. Mol Gen Genet 219:263-9 (1989) PMID:2559314
- Schneider T et al. In vitro assembly of a complete, pentaglycine interpeptide bridge containing cell wall precursor (lipid II-Gly5) of Staphylococcus aureus. Mol Microbiol 53:675-85 (2004) doi:10.1111/j.1365-2958.2004.04149.x
